foxa2 (ZFIN:ZDB-GENE-980526-404)
Organism: Danio rerio
Type: Gene Ontology causal activity model

Annotated activities:
- foxa2 has DNA binding [PMID 15677724]
- foxa2 acts causally upstream of or within axial mesoderm morphogenesis [PMID 21172337]
- foxa2 acts causally upstream of or within endoderm development [PMID 18394596]
- foxa2 acts causally upstream of or within floor plate development [PMID 21172337]
- foxa2 acts causally upstream of or within central nervous system myelin formation [PMID 16875686]
- foxa2 acts causally upstream of or within ventral midline development [PMID 15677724]
- foxa2 acts causally upstream of or within oligodendrocyte cell fate commitment [PMID 16875686]
- foxa2 has sequence-specific DNA binding [PMID 18455719]
- foxa2 has transcription cis-regulatory region binding [PMID 27222589]